Reaction: R-3-hydroxylignoceroyl-ACPs (MNXM12846) = a trans-tetracos-2-enoyl-[acp] (MNXM13138) + H2O (WATER)
Mass and charge balanced.

The same reaction in each source database:
- ModelSEED: R-3-hydroxylignoceroyl-ACPs = H2O + a trans-tetracos-2-enoyl-[acp]

Names: 3-hydroxylignoceroyl-[acyl-carrier protein] dehydratase; RXN1G-517.c
EC numbers: 2.3.1.-
Source identifiers: ModelSEED rxn26673
MetaNetX MNXR191795
